AMP phosphoribohydrolase
KEGG reaction R00182

Equation:
AMP + H2O <=> Adenine + D-Ribose 5-phosphate

Compounds:
- H2O (C00001, H2O)
- AMP (C00020, C10H14N5O7P)
- D-Ribose 5-phosphate (C00117, C5H11O8P)
- Adenine (C00147, C5H5N5)

Substrate-product pairs:
- AMP / Adenine (RC00063)
- AMP / D-Ribose 5-phosphate (RC00318)

Pathways:
- Purine metabolism (map00230)
- Metabolic pathways (map01100)
- Nucleotide metabolism (map01232)

Enzymes:
- AMP nucleosidase (EC 3.2.2.4)

Orthologs:
- AMP nucleosidase (amn, K01241): E. coli amn
- pyrimidine/purine-5'-nucleotide nucleosidase (ppnN, K06966): E. coli ppnN

Cross-references:
- RHEA: 20132
